Chronology of recent changes in nomenclature, definitions, and guidelines
Metabolic liver disease: A summary of major guidelines and identifying opportunities to improve future guidelines. Fernando Bril, et al. Diabetes Obes Metab. 2026 Mar 13;28(Suppl 2). PMC13094690, F1

Chronology of recent changes in nomenclature, definitions, and guidelines. This figure illustrates the conceptual transition from NAFLD to MAFLD and MASLD, highlighting changes in diagnostic criteria and the temporal relationship with major international guideline publications (1980–2026). AASLD, American Association for the Study of Liver Diseases; AACE, American Association of Clinical Endocrinology; ADA, American Diabetes Association; AGA, American Gastroenterological Association; CCP, Clinical Care Pathway; CMRF, cardiometabolic risk factor; EASL, European Association for the Study of the Liver; MAFLD, metabolic‐associated fatty liver disease; MASLD, metabolic dysfunction‐associated steatotic liver disease; NAFLD, nonalcoholic fatty liver disease
